Metarhodopsin-Rh1 (cpd27504) in ModelSEED biochemistry

formula C26H40N2O3R2, charge 2; SMILES *[NH2+][C@@H](CCCC/[NH+]=C/C=C(C)/C=C/C=C(C)/C=C/C1=C(C)CC(O)CC1(C)C)C(=O)O*

Synonyms: a metarhodopsin Rh1

MetaCyc Metarhodopsin-Rh1

Formed in:
- hn + Rhodopsin-Rh1 <=> Metarhodopsin-Rh1 (rxn23620)
Consumed in:
- hn + Metarhodopsin-Rh1 <=> Rhodopsin-Rh1 (rxn46146)
- H2O + H+ + Metarhodopsin-Rh1 + Retinoid-binding-proteins <=> All-trans-3-hydroxyretinal-RBPs + Apo-Rhodopsin-Rh1 (rxn46734)